Mitotic Spindle
Signalling relations curated in SPIKE. Organism: Homo sapiens.
 The accurate distribution of sister chromatids during cell division is crucial for the generation of two cells with the same complement of genetic information. A highly dynamic microtubule-based structure, the mitotic spindle, carries out the physical separation of the chromosomes to opposite poles of the cells and, moreover, determines the cell division cleavage plane. In animal cells, the spindle comprises microtubules that radiate from the microtubule organizing centers, the centrosomes, and interact with kinetochores on the chromosomes.

- Complex with members: CDCA8, PRC1
- Upstream: TTK inhibits (-) Mitotic Spindle by phosphorylation, acting on PRC1 [Liu 2003, PMID 12686615] [Fisk 2003, PMID 14657364]
- Upstream: TPX2 activates (+) Mitotic Spindle, acting on CDCA8 [Gruss 2002, PMID 12389033]
- Upstream: NUSAP1 activates (+) Mitotic Spindle, acting on CDCA8 [Raemaekers 2003, PMID 12963707]
- Downstream: Mitotic Spindle activates (+) centromere-kinetochore, acting on CENPE [Cleveland 2003, PMID 12600307]